Curated chemical-gene interactions, Comparative Toxicogenomics Database
Organism: Danio rerio

Effects on cell and tissue processes:
- the compound affects embryo development, in Embryo, Nonmammalian (PMID 34838787)
- [the compound affects embryo development] which affects heart development, in Embryo, Nonmammalian, Heart (PMID 34838787)
- [N-(1,3-dimethylbutyl)-N'-phenyl-p-phenylenediamine quinone affects neurotransmitter metabolic process] which results in increased abundance of the compound (PMID 37406704)
- the compound affects regulation of heart rate, in Embryo, Nonmammalian (PMID 34838787)
- Labetalol inhibits the reaction [the compound affects regulation of heart rate], in Embryo, Nonmammalian (PMID 34838787)
- Propranolol inhibits the reaction [the compound affects regulation of heart rate], in Embryo, Nonmammalian (PMID 34838787)

Compound: Epinephrine (MeSH D004837)
